MNXR201851: reaction in the MetaNetX namespace

Reaction: S-adenosyl-L-homocysteine (MNXM1102167) + 4',7-dihydroxy-8-methoxyflavone (MNXM1377950) + H(+) (MNXM1) = S-adenosyl-L-methionine (MNXM1363767) + 4',7,8-trihydroxyflavone (MNXM148681)
Mass and charge balanced.
Compounds:
- S-adenosyl-L-homocysteine (MNXM1102167; chebi:57856), C14H20N6O5S, charge 0, SMILES NC1=NC=NC2=C1N=CN2[C@@H]1O[C@H](CSCC[C@H]([NH3+])C(=O)[O-])[C@@H](O)[C@H]1O
- 4',7-dihydroxy-8-methoxyflavone (MNXM1377950; chebi:192765), C16H11O5, charge -1, SMILES COC1=C([O-])C=CC2=C1OC(C1=CC(O)=CC=C1)=CC2=O
- H(+) (MNXM1; mnx:PROTON), H, charge 1, SMILES [H+]
- S-adenosyl-L-methionine (MNXM1363767; chebi:59789), C15H23N6O5S, charge 1, SMILES C[S+](CC[C@H]([NH3+])C(=O)[O-])C[C@H]1O[C@@H](N2C=NC3=C2N=CN=C3N)[C@H](O)[C@@H]1O
- 4',7,8-trihydroxyflavone (MNXM148681; chebi:192709), C15H9O5, charge -1, SMILES O=C1C=C(C2=CC=C(O)C=C2)OC2=C1C=CC([O-])=C2O

The same reaction in each source database:
- Rhea 73135: 4',7,8-trihydroxyflavone + S-adenosyl-L-methionine = 4',7-dihydroxy-8-methoxyflavone + S-adenosyl-L-homocysteine + H(+)
